A drug

[Properties]
  Formula: C21H19N5O2. (CH4SO3)2
  Exact mass: 565.1301
  Mol weight: 565.62

[Efficacy]
  Anti-inflammatory, Serine protease inhibitor

[Targets]
  serine proteases

[Class]
  Blood modifier agent
  DG02016  Hemostatics
  DG02012  Antifibrinolytic
  DG01990  Serine protease inhibitor

Name of this drug: Sepimostat mesilate (JAN)
KEGG drug D11100

[Classification]
  Drug groups > Blood modifier agent > DG02016  Hemostatics > DG02012  Antifibrinolytic > DG01990  Serine protease inhibitor

[Cross-references]
  CAS: 103926-82-5
  PubChem: 376219024
